A KEGG ortholog group

## Functional classification
* KEGG Orthology (KO) > Not Included in Pathway or Brite > Unclassified: metabolism > Enzymes with EC numbers
* Enzymes > 3. Hydrolases > 3.1  Acting on ester bonds > 3.1.3  Phosphoric-monoester hydrolases > 3.1.3.68  this ortholog

Name of this ortholog: 2-deoxyglucose-6-phosphatase
KEGG ortholog K01111
EC: 3.1.3.68

## Genes in model organisms
* Saccharomyces cerevisiae (budding yeast): DOG2, DOG1

## Cross-references
* COG: COG0637
* GO: 0003850

## References
* Randez-Gil F et al. DOGR1 and DOGR2: two genes from Saccharomyces cerevisiae that confer 2-deoxyglucose resistance when overexpressed. Yeast 11:1233-40 (1995) PMID:8553694
